Organism: Staphylococcus aureus (strain MW2)

Sub-pathway: acetyl-CoA from acetate
Step 1 of 2: Acetate kinase, gene ackA (MW1654), UniProt Q8NW53, EC 2.7.2.1
  acetate + ATP = acetyl phosphate + ADP [RHEA:11352]
  Cofactors: Mg(2+), Mn(2+)
  Location: Cytoplasm
  Function: Catalyzes the formation of acetyl phosphate from acetate and ATP. Can also catalyze the reverse reaction.
  Evidence for the pathway: by sequence model
Step 2 of 2: Phosphate acetyltransferase, gene pta (MW0543), UniProt Q8NXW4, EC 2.3.1.8
  acetyl-CoA + phosphate = acetyl phosphate + CoA [RHEA:19521]
  Location: Cytoplasm

Pathway: acetyl-CoA biosynthesis (metabolic intermediate biosynthesis) in Staphylococcus aureus (strain MW2).
